Pathway figure: Complement-induced inflammation pathway: an important mediator of neuroinflammatory processes from M4 onwards
Paper: Temporal gene profiling of the 5XFAD transgenic mouse model highlights the importance of microglial activation in Alzheimer’s disease. Véréna Landel, et al. Mol Neurodegener. 2014;9:33-33. PMC4237952, F4
Text mining of the figure suggests these Homo sapiens genes: C1QC, C4B, C3, ITGB2, ITGAM, ITGAX, TLR2, ITGB3
Text mining of the figure suggests these Mus musculus genes: Ad, C1qc, Gh, C4b, C3, Itgb2, Tlr2, Itgb3

Caption: The complement-induced inflammation pathway: an important mediator of neuroinflammatory processes from M4 onwards. This functional network was designed using the text-mining software, PredictSearch, based on more stringent criteria than for the above figure: only upregulated DEGs (with a FC > 1.5) found in both the cortex and hippocampus and at consecutive time points (M4/M6; M6/M9 or M4/M6/M9) were considered for analysis. Top right corner: legend for Figures , , , .
